SynGO synapse annotation of Lrrtm2
GO-CAM causal activity model. Organism: Rattus norvegicus.
Rationale: Fig. 2 LRRTM2 induces Excitatory Presynaptic Differentiation Literal "We tested whether the synaptogenic activity was restricted to excitatory or inhibitory presynaptic differentiation. The CFP fusion proteins were scored blind for significant clustering of the presynaptic vesicular neurotransmitter transporters,VGLUT1 andVGAT, to identify excitatory or inhibitory presynaptic differentiation, respectively." Fig. 7b Synaptic fractionation of adult rat brain homogenate shows LRRTM2 enrichment in the PSD fraction Literal "Synaptic fractionation of adult rat brain homogenate. The ~80 kDa band corresponding to LRRTM2 is abundant in the PSD fraction along with PSD-95. LRRTM2 is detected in the P2, synaptosome, and synaptic plasma membrane (SPM) fractions but less so in the cytoplasm and synaptic vesicle (SV) fractions. Fig. 7c-f Immunofluorescence data shows localization of LRRTM2 to glutamatergic postsynaptic sites in adult rodent brain. Literal "(C) LRRTM2 is widely detected in synaptic neuropil regions throughout the cortex and hippocampal formation. LRRTM2 exhibits a laminar-selective distribution; for example, in the CA1 region, LRRTM2 is present at higher levels in stratum lacunosum moleculare (SLM) than in radiatum (Rad) or oriens (Ori). (D) LRRTM2 is detected in the granule cell layer and molecular layer of the cerebellum. (C and D) Scale bar, 200 μm. (E) In hippocampus, LRRTM2 is particularly prominent in CA3 mossy fibers synapses shown here. Colocalization with the general synaptic marker bassoon and the excitatory synaptic marker VGLUT1 is shown. Enlarged regions are shown in the same color channels as the main panels (upper left LRRTM2 grayscale; lower left LRRTM2 green with bassoon blue; upper right LRRTM2 green with VGLUT1 red; lower right triple-channel overlay). (F) LRRTM2 also colocalized with bassoon and VGLUT1 in cerebellar glomerular synapses." 24/5/2017 Pim - Fig.3: non-neuronal cells transfected with LRRTM2-CFP (rat protein) and NMDAR (simulating a postsynaptic neuron) are able to induce presynaptic differentiation of a neuron (detectable glutamate release from SV's) - Fig.6: artificial clustering of over-expressed LRRTM2 in hipp neurons, induces post-synaptic differentiation. This data does not proove, but supports a postsynaptic localization of LRRTM4. - Fig.S6: in low density cultures over-expressed LRRTM2 trafficks into the dendrite and synaptic contacts. This also supports post-synaptic localization.. Experimental description: Synaptic fractionation was obtained from adult rat brain homogenate LRRTM2 immunofluorescence was done in mouse brain sections Overexpressed constructs are from rat: " Full length cDNAs for LRRTMs were made using RT-PCR from p11 rat brain total RNA"
Gene products: Lrrtm2

Annotated activities:
1. activity of Lrrtm2 [cell fractionation, cell-based assay, immunodetection assay, over expression analysis, qualitative western immunoblotting, wide-field fluorescence microscopy: PMID 19285470]
   occurs in: postsynaptic density membrane (part of Schaffer collateral - CA1 synapse) [PMID 19285470]
2. activity of Lrrtm2 [cell fractionation, cell-based assay, immunodetection assay, over expression analysis, qualitative western immunoblotting, wide-field fluorescence microscopy: PMID 19285470]
   occurs in: postsynaptic density membrane (part of glutamatergic synapse (part of cerebral cortex)) [PMID 19285470]
3. activity of Lrrtm2 [cell fractionation, cell-based assay, immunodetection assay, over expression analysis, qualitative western immunoblotting, wide-field fluorescence microscopy: PMID 19285470]
   occurs in: postsynaptic density membrane (part of glutamatergic synapse (part of cerebellum)) [PMID 19285470]
4. activity of Lrrtm2 [cell fractionation, cell-based assay, immunodetection assay, over expression analysis, qualitative western immunoblotting, wide-field fluorescence microscopy: PMID 19285470]
   occurs in: postsynaptic density membrane (part of hippocampal mossy fiber to CA3 synapse) [PMID 19285470]
5. activity of Lrrtm2 [cell fractionation, cell-based assay, immunodetection assay, over expression analysis, qualitative western immunoblotting, wide-field fluorescence microscopy: PMID 19285470]
   occurs in: postsynaptic density membrane (part of glutamatergic synapse (part of hippocampal formation)) [PMID 19285470]